Ortholog: S-(hydroxymethyl)glutathione dehydrogenase / alcohol dehydrogenase
KEGG ortholog K00121
Symbol: frmA, ADH5, adhC
EC: 1.1.1.284, 1.1.1.1

Reactions catalysed:
- Primary alcohol + NAD+ <=> Aldehyde + NADH + H+ (R00623)
- Ethanol + NAD+ <=> Acetaldehyde + NADH + H+ (R00754)
- Retinol + NAD+ <=> Retinal + NADH + H+ (R02124)
- 3,4-Dihydroxyphenylethyleneglycol + NAD+ <=> 3,4-Dihydroxymandelaldehyde + NADH + H+ (R04880)
- trans-3-Chloro-2-propene-1-ol + NAD+ <=> trans-3-Chloroallyl aldehyde + NADH + H+ (R05233)
- cis-3-Chloro-2-propene-1-ol + NAD+ <=> cis-3-Chloroallyl aldehyde + NADH + H+ (R05234)
- 1-Hydroxymethylnaphthalene + NAD+ <=> 1-Naphthaldehyde + NADH + H+ (R06917)
- (2-Naphthyl)methanol + NAD+ <=> 2-Naphthaldehyde + NADH + H+ (R06927)
- S-(Hydroxymethyl)glutathione + NAD+ <=> S-Formylglutathione + NADH + H+ (R06983)
- Chloral hydrate + NADH + H+ <=> Trichloroethanol + NAD+ + H2O (R07105)
- Aldophosphamide + NADH + H+ <=> Alcophosphamide + NAD+ (R08281)
- 2-Phenyl-1,3-propanediol monocarbamate + NAD+ <=> 3-Carbamoyl-2-phenylpropionaldehyde + NADH + H+ (R08306)
- 4-Hydroxy-5-phenyltetrahydro-1,3-oxazin-2-one + NAD+ <=> 5-Phenyl-1,3-oxazinane-2,4-dione + NADH + H+ (R08310)

Pathways:
- Glycolysis / Gluconeogenesis (map00010)
- Fatty acid degradation (map00071)
- Tyrosine metabolism (map00350)
- Pyruvate metabolism (map00620)
- Chloroalkane and chloroalkene degradation (map00625)
- Naphthalene degradation (map00626)
- Methane metabolism (map00680)
- Retinol metabolism (map00830)
- Metabolism of xenobiotics by cytochrome P450 (map00980)
- Drug metabolism - cytochrome P450 (map00982)
- Metabolic pathways (map01100)
- Biosynthesis of secondary metabolites (map01110)
- Microbial metabolism in diverse environments (map01120)
- Carbon metabolism (map01200)
- Degradation of aromatic compounds (map01220)
- Alcoholic liver disease (map04936)

Diseases:
- Bone marrow failure syndrome (H02529)

Functional classification:
- Enzymes > 1. Oxidoreductases > 1.1  Acting on the CH-OH group of donors > 1.1.1  With NAD+ or NADP+ as acceptor > 1.1.1.1  alcohol dehydrogenase
- Enzymes > 1. Oxidoreductases > 1.1  Acting on the CH-OH group of donors > 1.1.1  With NAD+ or NADP+ as acceptor > 1.1.1.284  S-(hydroxymethyl)glutathione dehydrogenase

Genes in model organisms:
- Homo sapiens (human): ADH5
- Mus musculus (house mouse): Adh5
- Drosophila melanogaster (fruit fly): Fdh
- Caenorhabditis elegans (nematode): adh-5
- Saccharomyces cerevisiae (budding yeast): SFA1
- Arabidopsis thaliana (thale cress): AT1G22430, AT1G22440, AT4G22110, AT5G42250, HOT5
- Escherichia coli K-12 MG1655: frmA
- Bacillus subtilis subsp. subtilis 168: adhB
- Rattus norvegicus (rat): Adh5
- Danio rerio (zebrafish): adh5, adh8a, adh5l, adh8b, zgc:77938
- Schizosaccharomyces pombe (fission yeast): fmd3, fmd1
- Oryza sativa japonica (Japanese rice): FALDH, 4331893, 4331894, 4343942
- Mycobacterium tuberculosis H37Rv: adhB
- Pseudomonas aeruginosa PAO1: adhC
- Synechocystis sp. PCC 6803: sll0990

Cross-references:
- COG: COG1062
- GO: 0004327 0004022

References:
- Gutheil WG et al. Purification, characterization, and partial sequence of the glutathione-dependent formaldehyde dehydrogenase from Escherichia coli: a class III alcohol dehydrogenase. Biochemistry 31:475-81 (1992) PMID:1731906
- Ras J et al. Isolation, sequencing, and mutagenesis of the gene encoding NAD- and glutathione-dependent formaldehyde dehydrogenase (GD-FALDH) from Paracoccus denitrificans, in which GD-FALDH is essential for methylotrophic growth. J Bacteriol 177:247-51 (1995) PMID:7798140
- Barber RD et al. Characterization of a glutathione-dependent formaldehyde dehydrogenase from Rhodobacter sphaeroides. J Bacteriol 178:1386-93 (1996) PMID:8631716
